RBM6
Organism: Homo sapiens
Identifier: P78332
Protein name: RNA-binding protein 6

Regulation collected from pathway and interaction resources:
1. ATM (Serine-protein kinase ATM) acts on RBM6 [SPIKE; PMID 17525332]
2. AR (Androgen receptor) regulates transcription of RBM6 [HTRIdb; PMID 20610535]
3. Binding partners, no direction known: MAPRE2 [HINT, HuRI; PMID 30217970]

Intercellular roles and location: intracellular